A glycan

Properties:
* Mass: 935.9
* Composition: (Gal)1 (GalNAc)1 (GlcNAc)2 (LFuc)1

Name of this glycan: (Gal)1 (GalNAc)1 (GlcNAc)2 (LFuc)1
KEGG glycan G01200
